RHEA:12316: phosphatidylinositol-3-phosphatase

Enzyme classification: EC 3.1.3.64, phosphatidylinositol-3-phosphatase
Equation: a 1,2-diacyl-sn-glycero-3-phospho-(1D-myo-inositol-3-phosphate) + H2O = a 1,2-diacyl-sn-glycero-3-phospho-(1D-myo-inositol) + phosphate
Participants:
- a 1,2-diacyl-sn-glycero-3-phospho-(1D-myo-inositol-3-phosphate) [1-phosphatidyl-1D-myo-inositol 3-phosphate(3−)]: CHEBI:58088; formula C11H15O16P2R2, charge -3; SMILES *C(=O)OC[C@H](COP(=O)([O-])O[C@@H]1[C@H](O)[C@H](OP(=O)([O-])[O-])[C@@H](O)[C@H](O)[C@H]1O)OC(*)=O
- H2O [water]: CHEBI:15377; formula H2O, charge 0; SMILES O
- a 1,2-diacyl-sn-glycero-3-phospho-(1D-myo-inositol) [1-phosphatidyl-1D-myo-inositol(1−)]: CHEBI:57880; formula C11H16O13PR2, charge -1; SMILES *C(=O)OC[C@H](COP(=O)([O-])O[C@@H]1[C@H](O)[C@H](O)[C@@H](O)[C@H](O)[C@H]1O)OC(*)=O
- phosphate [hydrogenphosphate]: CHEBI:43474; formula HO4P, charge -2; SMILES O=P([O-])([O-])O
Reaction SMILES (left to right): *C(=O)OC[C@]([H])(COP(=O)([O-])O[C@@H]1[C@H](O)[C@H](OP(=O)([O-])[O-])[C@@H](O)[C@H](O)[C@H]1O)OC(*)=O.[H]O[H]>>*C(=O)OC[C@H](COP(=O)([O-])O[C@@H]1[C@H](O)[C@H](O)[C@@H](O)[C@H](O)[C@H]1O)OC(*)=O.O=P([O-])([O-])O
Status: approved, chemically balanced.
Gene Ontology function: GO:0004438 phosphatidylinositol-3-phosphate phosphatase activity
Cross-references: Reactome R-HSA-1675795.4; Reactome R-HSA-1675994.3; Reactome R-HSA-1676114.2; Reactome R-HSA-1676141.4; Reactome R-HSA-6809325.2; Reactome R-HSA-6809720.2; Reactome R-HSA-6809975.2; MetaCyc PHOSPHATIDYLINOSITOL-3-PHOSPHATASE-RXN; KEGG R03363
General form of 1 reaction(s):
- 1,2-dioctanoyl-sn-glycero-3-phospho-(1-D-myo-inositol-3-phosphate) + H2O = 1,2-dioctanoyl-sn-glycero-3-phospho-(1D-myo-inositol) + phosphate (RHEA:42328)

Enzymes curated in Swiss-Prot (60 proteins, 17 organisms):
- Arabidopsis thaliana (Mouse-ear cress): MTM1, Phosphatidylinositol-3-phosphatase myotubularin-1 (F4J3T8; experimental; PMID:19901554, PMID:20967218, PMID:22324391); MTM2, Phosphatidylinositol-3-phosphatase myotubularin-2 (F4JWB3; experimental; PMID:22324391); SAC1, Phosphatidylinositol-3-phosphatase SAC1 (Q7XZU3; physiological direction left-to-right; by similarity)
- Caenorhabditis elegans: mtm-6, Phosphatidylinositol-3,5-bisphosphate 3-phosphatase MTMR6 (G5ED68; curator inference; PMID:12788949); mtm-3, Phosphatidylinositol-3,5-bisphosphate 3-phosphatase MTMR3 (Q22712; experimental; PMID:18393358, PMID:25124690); mtm-1, Phosphatidylinositol-3,5-bisphosphate 3-phosphatase mtm-1 (Q9N589; experimental; PMID:21490059)
- Homo sapiens (Human): SYNJ2, Polyphosphatidylinositol phosphatase SYNJ2 (O15056; physiological direction left-to-right; by similarity); SYNJ1, Polyphosphatidylinositol phosphatase SYNJ1 (O43426; physiological direction left-to-right; experimental; PMID:10224048, PMID:18093523, PMID:23804563); MTM1, Myotubularin (Q13496; experimental; PMID:10900271, PMID:11001925, PMID:12646134, PMID:12847286, PMID:14722070); MTMR1, Phosphatidylinositol-3-phosphate phosphatase MTMR1 (Q13613; experimental; PMID:11733541, PMID:27018598); MTMR2, Phosphatidylinositol-3,5-bisphosphate 3-phosphatase MTMR2 (Q13614; physiological direction left-to-right; experimental; PMID:11733541, PMID:12668758, PMID:14690594, PMID:21372139); MTMR3, Phosphatidylinositol-3,5-bisphosphate 3-phosphatase MTMR3 (Q13615; experimental; PMID:11676921); MTMR14, Phosphatidylinositol-3,5-bisphosphate 3-phosphatase MTMR14 (Q8NCE2; experimental; PMID:17008356); MTMR8, Phosphatidylinositol-3,5-bisphosphate 3-phosphatase MTMR8 (Q96EF0; experimental; PMID:22647598); SACM1L, Phosphatidylinositol-3-phosphatase SAC1 (Q9NTJ5; physiological direction left-to-right; by similarity); MTMR4, Phosphatidylinositol-3,5-bisphosphate 3-phosphatase MTMR4 (Q9NYA4; physiological direction left-to-right; experimental; PMID:11302699, PMID:20736309); MTMR7, Phosphatidylinositol-3-phosphate phosphatase MTMR7 (Q9Y216; by similarity); MTMR6, Phosphatidylinositol-3,5-bisphosphate 3-phosphatase MTMR6 (Q9Y217; experimental; PMID:19038970, PMID:22647598, PMID:24591580)
- Mus musculus (Mouse): Synj1, Polyphosphatidylinositol phosphatase SYNJ1 (Q8CHC4; physiological direction left-to-right; by similarity); Mtmr3, Phosphatidylinositol-3,5-bisphosphate 3-phosphatase MTMR3 (Q8K296; by similarity); Mtmr6, Phosphatidylinositol-3,5-bisphosphate 3-phosphatase MTMR6 (Q8VE11; by similarity); Mtmr14, Phosphatidylinositol-3,5-bisphosphate 3-phosphatase MTMR14 (Q8VEL2; by similarity); Mtmr4, Phosphatidylinositol-3,5-bisphosphate 3-phosphatase MTMR4 (Q91XS1; physiological direction left-to-right; by similarity); Synj2, Polyphosphatidylinositol phosphatase SYNJ2 (Q9D2G5; physiological direction left-to-right; by similarity); Sacm1l, Phosphatidylinositol-3-phosphatase SAC1 (Q9EP69; physiological direction left-to-right; by similarity); Mtmr1, Phosphatidylinositol-3-phosphate phosphatase MTMR1 (Q9Z2C4; experimental; PMID:12217958); Mtm1, Myotubularin (Q9Z2C5; by similarity); Mtmr7, Phosphatidylinositol-3-phosphate phosphatase MTMR7 (Q9Z2C9; experimental; PMID:12890864); Mtmr2, Phosphatidylinositol-3,5-bisphosphate 3-phosphatase MTMR2 (Q9Z2D1; physiological direction left-to-right; experimental; PMID:12045210, PMID:16399794)
- Mycobacterium tuberculosis (strain ATCC 25618 / H37Rv): sapM, Phosphatidylinositol-3-phosphatase (O53361; experimental; PMID:15753315)
- Rattus norvegicus (Rat): Mtmr6, Phosphatidylinositol-3,5-bisphosphate 3-phosphatase MTMR6 (A0A0G2JXT6; by similarity); Synj2, Polyphosphatidylinositol phosphatase SYNJ2 (O55207; physiological direction left-to-right; experimental; PMID:11498538); Mtmr3, Phosphatidylinositol-3,5-bisphosphate 3-phosphatase MTMR3 (Q5PQT2; by similarity); Synj1, Polyphosphatidylinositol phosphatase SYNJ1 (Q62910; physiological direction left-to-right; by similarity); Mtm1, Myotubularin (Q6AXQ4; by similarity); Sacm1l, Phosphatidylinositol-3-phosphatase SAC1 (Q9ES21; physiological direction left-to-right; experimental; PMID:10887188)
- Saccharomyces cerevisiae (strain ATCC 204508 / S288c) (Baker's yeast): SAC1, Phosphatidylinositol-3-phosphatase SAC1 (P32368; physiological direction left-to-right; experimental; PMID:10625610); YMR1, Phosphoinositide 3-phosphatase (P47147; experimental; PMID:10900271)
- Bacteroides thetaiotaomicron (strain ATCC 29148 / DSM 2079 / JCM 5827 / CCUG 10774 / NCTC 10582 / VPI-5482 / E50): BT_1525, Putative phosphatidylinositol-3-phosphatase (Q8A7J9; curator inference; PMID:35725777)
- Bos taurus (Bovine): SACM1L, Phosphatidylinositol-3-phosphatase SAC1 (A6QL88; physiological direction left-to-right; by similarity); MTMR2, Phosphatidylinositol-3,5-bisphosphate 3-phosphatase MTMR2 (A6QLT2; physiological direction left-to-right; by similarity); MTM1, Myotubularin (A6QLT4; by similarity); SYNJ1, Polyphosphatidylinositol phosphatase SYNJ1 (O18964; physiological direction left-to-right; by similarity)
- Danio rerio (Zebrafish) (Brachydanio rerio): mtmr2, Phosphatidylinositol-3,5-bisphosphate 3-phosphatase MTMR2 (A0JMK5; physiological direction left-to-right; by similarity); sacm1lb, Phosphatidylinositol-3-phosphatase SAC1-B (A1L244; physiological direction left-to-right; by similarity); sacm1la, Phosphatidylinositol-3-phosphatase SAC1-A (A4VCH0; physiological direction left-to-right; by similarity); mtmr8, Phosphatidylinositol-3,5-bisphosphate 3-phosphatase MTMR8 (Q6TEL0; by similarity)
- Dictyostelium discoideum (Social amoeba): sac1, Phosphatidylinositol-3-phosphatase SAC1 (Q55AW9; physiological direction left-to-right; by similarity)
- Drosophila melanogaster (Fruit fly): Sac1, Phosphatidylinositol-3-phosphatase SAC1 (Q9W0I6; physiological direction left-to-right; by similarity)
- Gallus gallus (Chicken): MTMR8, Phosphatidylinositol-3,5-bisphosphate 3-phosphatase MTMR8 (Q5F452; by similarity); MTMR2, Phosphatidylinositol-3,5-bisphosphate 3-phosphatase MTMR2 (Q5ZIV1; physiological direction left-to-right; by similarity)
- Pongo abelii (Sumatran orangutan) (Pongo pygmaeus abelii): MTMR7, Phosphatidylinositol-3-phosphate phosphatase MTMR7 (Q5R6F6; by similarity); SACM1L, Phosphatidylinositol-3-phosphatase SAC1 (Q5R921; physiological direction left-to-right; by similarity); MTM1, Myotubularin (Q5R9S3; by similarity); MTMR2, Phosphatidylinositol-3,5-bisphosphate 3-phosphatase MTMR2 (Q5REB9; physiological direction left-to-right; by similarity)
- Schizosaccharomyces pombe (strain 972 / ATCC 24843) (Fission yeast): SPAC19A8.03, Phosphoinositide 3-phosphatase (O13819)
- Xenopus laevis (African clawed frog): mtm1, Myotubularin (Q52KU6; by similarity); sacm1l, Phosphatidylinositol-3-phosphatase SAC1 (Q6GM29; physiological direction left-to-right; by similarity); mtmr4, Phosphatidylinositol-3,5-bisphosphate 3-phosphatase MTMR4 (Q7ZXF1; physiological direction left-to-right; by similarity)
- Xenopus tropicalis (Western clawed frog) (Silurana tropicalis): mtm1, Myotubularin (Q5EB32; by similarity)

Literature: PMID:12847286, PMID:20967218, PMID:11001925, PMID:22324391, PMID:18393358, PMID:12668758, PMID:12217958, PMID:12045210, PMID:10900271, PMID:11676921, PMID:12890864, PMID:23804563, PMID:11733541, PMID:10625610, PMID:19901554
